itopride
Homo sapiens, Comparative Toxicogenomics Database, MeSH C102254

Itopride results in decreased activity of protein:
- ACHE (PMID 25522658)
